# GRK5 (G protein-coupled receptor kinase 5)

Organism: Homo sapiens
Source: PhosphoSitePlus regulatory sites

Modified sites with a known effect (1):
- T10 phosphorylation: LENIVANtVLLKARE | function: enzymatic activity, inhibited | PMID 31786308

Protein type: EC 2.7.11.16; KINASE; Kinase, protein; Protein kinase, AGC; Protein kinase, Ser/Thr (non-receptor)
UniProt: P34947
